BioModels MODEL1006230021: Sakmann2000_SodiumCurrent_ModelA

Publication: PMID 11073887

This a model from the article:
Distribution of a persistent sodium current across the ventricular wall in guinea pigs.
Sakmann BF, Spindler AJ, Bryant SM, Linz KW, Noble D. Circ Res 2000 Nov 10;87(10):910-4 11073887 ,
Abstract:
A tetrodotoxin-sensitive persistent sodium current, I(pNa), was found in guinea pig ventricular myocytes by whole-cell patch clamping. This current was characterized in cells derived from the basal left ventricular subendocardium, midmyocardium, and subepicardium. Midmyocardial cells show a statistically significant (P<0.05) smaller I(pNa) than subendocardial and subepicardial myocytes. There was no significant difference in I(pNa) current density between subepicardial and subendocardial cells. Computer modeling studies support a role of this current in the dispersion of action potential duration across the ventricular wall.
This model was taken from the CellML repository and automatically converted to SBML.
The original model was: Sakmann BF, Spindler AJ, Bryant SM, Linz KW, Noble D. (2000) - version=1.0
The original CellML model was created by:
Penny Noble
The University of Oxford


Rules and equations
- d(V_membrane)/dt = (-1) / Cm * (i_Stim + i_K1 + i_to + i_Kr + i_Ks + i_NaK + i_Na + i_b_Na + i_p_Na + i_Ca_L_Na_cyt + i_Ca_L_Na_ds + i_NaCa_cyt + i_NaCa_ds + i_Ca_L_Ca_cyt + i_Ca_L_Ca_ds + i_Ca_L_K_cyt + i_Ca_L_K_ds + i_b_Ca)
- d(xr)/dt = (xr_inf - xr) / tau_xr
- d(xs)/dt = (xs_inf - xs) / tau_xs
- d(m)/dt = alpha_m * (1 - m) - beta_m * m
- d(h)/dt = alpha_h * (1 - h) - beta_h * h
- d(d)/dt = speed_d * (alpha_d * (1 - d) - beta_d * d)
- d(f)/dt = speed_f * (alpha_f * (1 - f) - beta_f * f)
- d(f2)/dt = 1 - 1 * (Ca_i_L_type_Ca_channel_f2_gate / (Km_f2 + Ca_i_L_type_Ca_channel_f2_gate) + f2)
- d(f2ds)/dt = R_decay * (1 - (Ca_ds_L_type_Ca_channel_f2ds_gate / (Km_f2ds + Ca_ds_L_type_Ca_channel_f2ds_gate) + f2ds))
- d(s)/dt = alpha_s * (1 - s) - beta_s * s
- d(r)/dt = 333 * (1 / (1 + exp((-(V_transient_outward_current_r_gate + 4)) / 5)) - r)
- d(ActFrac)/dt = PrecFrac * SpeedRel * ActRate - ActFrac * SpeedRel * InactRate
- d(ProdFrac)/dt = ActFrac * SpeedRel * InactRate - SpeedRel * 1 * ProdFrac
- d(Na_i)/dt = (-1) / (1 * V_i * F) * (i_Na + i_p_Na + i_b_Na + 3 * i_NaK + 3 * i_NaCa_cyt + i_Ca_L_Na_cyt + i_Ca_L_Na_ds)
- d(K_i)/dt = (-1) / (1 * V_i * F) * (i_K1 + i_Kr + i_Ks + i_Ca_L_K_cyt + i_Ca_L_K_ds + i_to - 2 * i_NaK)
- d(Ca_i_intracellular_calcium_concentration)/dt = (-1) / (2 * 1 * V_i * F) * (i_Ca_L_Ca_cyt + i_b_Ca - 2 * i_NaCa_cyt) + Ca_ds_intracellular_calcium_concentration * V_ds_ratio * Kdecay + i_rel * V_rel_ratio / V_i_ratio - Ca_Calmod - Ca_Trop - i_up
- d(Ca_ds_intracellular_calcium_concentration)/dt = (-1) * i_Ca_L_Ca_ds / (2 * 1 * V_ds_ratio * V_i * F) - Ca_ds_intracellular_calcium_concentration * Kdecay
- d(Ca_up)/dt = V_i_ratio / V_up_ratio * i_up - i_trans
- d(Ca_rel)/dt = V_up_ratio / V_rel_ratio * i_trans - i_rel
- d(Ca_Calmod)/dt = alpha_Calmod * Ca_i_intracellular_calcium_concentration * (Calmod - Ca_Calmod) - beta_Calmod * Ca_Calmod
- d(Ca_Trop)/dt = alpha_Trop * Ca_i_intracellular_calcium_concentration * (Trop - Ca_Trop) - beta_Trop * Ca_Trop
- i_Stim = {stim_amplitude if time >= stim_start and time <= stim_end and time - stim_start - floor((time - stim_start) / stim_period) * stim_period <= stim_duration; otherwise 0}
- E_Na = R * T / F * ln(Na_o / Na_i)
- E_K = R * T / F * ln(K_o / K_i)
- E_Ks = R * T / F * ln((K_o + P_kna * Na_o) / (K_i + P_kna * Na_i))
- E_Ca = 0.5 * R * T / F * ln(Ca_o / Ca_i_intracellular_calcium_concentration)
- E_mh = R * T / F * ln((Na_o + 0.12 * K_o) / (Na_i + 0.12 * K_i))
- i_K1 = g_K1 * K_o / (K_o + K_mk1) * (V_membrane - E_K) / (1 + exp((V_membrane - E_K - 10) * F * 1.5 / (R * T)))
- g_Kr = Cm * 7.7 * sqrt(K_o / 5.4)
- i_Kr = g_Kr * xr * 1 / (1 + exp((V_membrane + 9) / 22.4)) * (V_membrane - E_K)
- xr_inf = 1 / (1 + exp((-(V_rapid_delayed_rectifier_potassium_current_xr_gate + 21.5)) / 7.5))
- tau_xr = 0.001 / (0.00138 * (V_rapid_delayed_rectifier_potassium_current_xr_gate + 14.2) / (1 - exp((-0.123) * (V_rapid_delayed_rectifier_potassium_current_xr_gate + 14.2))) + 0.00061 * (V_rapid_delayed_rectifier_potassium_current_xr_gate + 38.9) / (exp(0.145 * (V_rapid_delayed_rectifier_potassium_current_xr_gate + 38.9)) - 1))
- g_Ks = Cm * 26.6
- i_Ks = g_Ks * xs^2 * (V_membrane - E_Ks)
- xs_inf = 1 / (1 + exp((-(V_slow_delayed_rectifier_potassium_current_xs_gate - 1.5)) / 16.7))
- tau_xs = 0.001 / (7.19e-05 * (V_slow_delayed_rectifier_potassium_current_xs_gate + 30) / (1 - exp((-0.148) * (V_slow_delayed_rectifier_potassium_current_xs_gate + 30))) + 0.000131 * (V_slow_delayed_rectifier_potassium_current_xs_gate + 30) / (exp(0.0687 * (V_slow_delayed_rectifier_potassium_current_xs_gate + 30)) - 1))
- g_Na = nachanneldensity * Cm * gnachannel * (1.26 / (1 + proton / (1000 * 2.5119e-06)) + 0.34) / 1.58
- i_Na = g_Na * m^3 * h * (V_membrane - E_mh)
- E0_m = V_fast_sodium_current_m_gate + 41
- alpha_m = {2000 if abs(E0_m) < delta_m; otherwise 200 * E0_m / (1 - exp((-0.1) * E0_m))}
- beta_m = 8000 * exp((-0.056) * (V_fast_sodium_current_m_gate + 66))
- shifth = 32.7 / (1 + proton / 1000 / 2.5119e-06) - 32.18
- alpha_h = 20 * exp((-0.125) * (V_fast_sodium_current_h_gate + 75 - shifth))
- beta_h = 2000 / (1 + 320 * exp((-0.1) * (V_fast_sodium_current_h_gate + 75 - shifth)))
- i_p_Na = Cm * 1000000 * g_pna * (V_membrane - 51.5397) / (1 + exp((-(V_membrane + 58.0111)) / 7.0332)) / 1000
- i_b_Na = g_bna * (V_membrane - E_Na)
- i_Ca_L_Ca_cyt = (1 - FrICa) * 4 * P_Ca_L * d * f * f2 * (V_membrane - 50) * F / (R * T) / (1 - exp((-(V_membrane - 50)) * F * 2 / (R * T))) * (Ca_i_intracellular_calcium_concentration * exp(100 * F / (R * T)) - Ca_o * exp((-(V_membrane - 50)) * F * 2 / (R * T)))
- i_Ca_L_K_cyt = (1 - FrICa) * P_CaK * P_Ca_L * d * f * f2 * (V_membrane - 50) * F / (R * T) / (1 - exp((-(V_membrane - 50)) * F / (R * T))) * (K_i * exp(50 * F / (R * T)) - K_o * exp((-(V_membrane - 50)) * F / (R * T)))
- i_Ca_L_Na_cyt = (1 - FrICa) * P_CaNa * P_Ca_L * d * f * f2 * (V_membrane - 50) * F / (R * T) / (1 - exp((-(V_membrane - 50)) * F / (R * T))) * (Na_i * exp(50 * F / (R * T)) - Na_o * exp((-(V_membrane - 50)) * F / (R * T)))
- i_Ca_L_Ca_ds = FrICa * 4 * P_Ca_L * d * f * f2ds * (V_membrane - 50) * F / (R * T) / (1 - exp((-(V_membrane - 50)) * F * 2 / (R * T))) * (Ca_i_intracellular_calcium_concentration * exp(100 * F / (R * T)) - Ca_o * exp((-(V_membrane - 50)) * F * 2 / (R * T)))
- i_Ca_L_K_ds = FrICa * P_CaK * P_Ca_L * d * f * f2ds * (V_membrane - 50) * F / (R * T) / (1 - exp((-(V_membrane - 50)) * F / (R * T))) * (K_i * exp(50 * F / (R * T)) - K_o * exp((-(V_membrane - 50)) * F / (R * T)))
- i_Ca_L_Na_ds = FrICa * P_CaNa * P_Ca_L * d * f * f2ds * (V_membrane - 50) * F / (R * T) / (1 - exp((-(V_membrane - 50)) * F / (R * T))) * (Na_i * exp(50 * F / (R * T)) - Na_o * exp((-(V_membrane - 50)) * F / (R * T)))
- i_Ca_L = i_Ca_L_Ca_cyt + i_Ca_L_K_cyt + i_Ca_L_Na_cyt + i_Ca_L_Ca_ds + i_Ca_L_K_ds + i_Ca_L_Na_ds
- E0_d = V_L_type_Ca_channel_d_gate + 24 - 5
- alpha_d = {120 if abs(E0_d) < 0.0001; otherwise 30 * E0_d / (1 - exp((-E0_d) / 7.2))}
- beta_d = {120 if abs(E0_d) < 0.0001; otherwise 12 * E0_d / (exp(E0_d / (2.5 * 7.2)) - 1)}
- E0_f = V_L_type_Ca_channel_f_gate + 34
- alpha_f = {25 if abs(E0_f) < delta_f; otherwise 6.25 * E0_f / (exp(E0_f / 5.1) - 1)}
- beta_f = 12 / (1 + exp((-1) * (V_L_type_Ca_channel_f_gate + 34) / 5.1))
- i_b_Ca = g_bca * (V_membrane - E_Ca)
- i_to = g_to * (g_tos + s * (1 - g_tos)) * r * (V_membrane - E_K)
- alpha_s = 0.033 * exp((-V_transient_outward_current_s_gate) / 17)
- beta_s = 33 / (1 + exp((-0.125) * (V_transient_outward_current_s_gate + 10)))
- i_NaK = i_NaK_max * K_o / (K_mK + K_o) * Na_i / (K_mNa + Na_i)
- i_NaCa_cyt = (1 - FRiNaCa) * k_NaCa * (exp(gamma * (n_NaCa - 2) * V_membrane * F / (R * T)) * Na_i^n_NaCa * Ca_o - exp((gamma - 1) * (n_NaCa - 2) * V_membrane * F / (R * T)) * Na_o^n_NaCa * Ca_i_intracellular_calcium_concentration) / ((1 + d_NaCa * (Ca_i_intracellular_calcium_concentration * Na_o^n_NaCa + Ca_o * Na_i^n_NaCa)) * (1 + Ca_i_intracellular_calcium_concentration / 0.0069))
- i_NaCa_ds = FRiNaCa * k_NaCa * (exp(gamma * (n_NaCa - 2) * V_membrane * F / (R * T)) * Na_i^n_NaCa * Ca_o - exp((gamma - 1) * (n_NaCa - 2) * V_membrane * F / (R * T)) * Na_o^n_NaCa * Ca_ds_intracellular_calcium_concentration) / ((1 + d_NaCa * (Ca_ds_intracellular_calcium_concentration * Na_o^n_NaCa + Ca_o * Na_i^n_NaCa)) * (1 + Ca_ds_intracellular_calcium_concentration / 0.0069))
- i_NaCa = i_NaCa_cyt + i_NaCa_ds
- K_1 = K_cyca * K_xcs / K_srca
- K_2 = Ca_i_intracellular_calcium_concentration + Ca_up * K_1 + K_cyca * K_xcs + K_cyca
- i_up = Ca_i_intracellular_calcium_concentration / K_2 * alpha_up - Ca_up * K_1 / K_2 * beta_up
- i_trans = 50 * (Ca_up - Ca_rel)
- VoltDep = exp(0.08 * (V_membrane - 40))
- CaiReg = Ca_i_intracellular_calcium_concentration / (Ca_i_intracellular_calcium_concentration + K_m_Ca_cyt)
- CadsReg = Ca_ds_intracellular_calcium_concentration / (Ca_ds_intracellular_calcium_concentration + K_m_Ca_ds)
- RegBindSite = CaiReg + (1 - CaiReg) * CadsReg
- ActRate = 0 * VoltDep + 500 * RegBindSite^2
- InactRate = 60 + 500 * RegBindSite^2
- SpeedRel = {5 if V_membrane < -50; otherwise 1}
- PrecFrac = 1 - ActFrac - ProdFrac
- i_rel = ((ActFrac / (ActFrac + 0.25))^2 * K_m_rel + K_leak_rate) * Ca_rel
- V_Cell = 3.14159 * (radius / 1000)^2 * length / 1000
- V_i_ratio = 1 - V_e_ratio - V_up_ratio - V_rel_ratio
- V_i = V_Cell * V_i_ratio

Parameters
V_membrane (V) = -89.1374; R = 8314.47; T = 310; F = 96485.3; Cm = 0.000121; stim_start = 0.1; stim_end = 9; stim_period = 1; stim_duration = 0.003; stim_amplitude = -2; P_kna = 0.03; K_mk1 = 10
g_K1 = 0.2; xr = 1.98e-05; V_rapid_delayed_rectifier_potassium_current_xr_gate (V); time_rapid_delayed_rectifier_potassium_current_xr_gate (time); xs = 0.0381477; V_slow_delayed_rectifier_potassium_current_xs_gate (V); time_slow_delayed_rectifier_potassium_current_xs_gate (time); nachanneldensity = 1075; gnachannel = 20; m = 0.0026891; V_fast_sodium_current_m_gate (V); time_fast_sodium_current_m_gate (time)
delta_m = 1e-05; h = 0.987311; proton = 3.98e-05; V_fast_sodium_current_h_gate (V); time_fast_sodium_current_h_gate (time); g_pna = 0.005; g_bna = 0.0006; P_Ca_L = 0.11; P_CaK = 0.002; P_CaNa = 0.01; Km_f2 = 100000; Km_f2ds = 0.001
R_decay = 20; FrICa = 1; d = 0.000144; V_L_type_Ca_channel_d_gate (V); time_L_type_Ca_channel_d_gate (time); speed_d = 3; f = 0.999999; V_L_type_Ca_channel_f_gate (V); time_L_type_Ca_channel_f_gate (time); speed_f = 0.3; delta_f = 0.0001; f2 = 0.254433
Ca_i_L_type_Ca_channel_f2_gate (Ca_i); V_L_type_Ca_channel_f2_gate (V); time_L_type_Ca_channel_f2_gate (time); f2ds = 0.929219; Ca_ds_L_type_Ca_channel_f2ds_gate (Ca_ds); V_L_type_Ca_channel_f2ds_gate (V); time_L_type_Ca_channel_f2ds_gate (time); g_bca = 0.00025; g_to = 0.005; g_tos = 0; s = 0.735236; V_transient_outward_current_s_gate (V)
time_transient_outward_current_s_gate (time); r = 0; V_transient_outward_current_r_gate (V); time_transient_outward_current_r_gate (time); i_NaK_max = 0.7; K_mK = 1; K_mNa = 40; k_NaCa = 0.00012; n_NaCa = 3; d_NaCa = 0; gamma = 0.5; FRiNaCa = 0.001
K_cyca = 0.0003; K_xcs = 0.4; K_srca = 0.5; alpha_up = 0.4; beta_up = 0.03; K_leak_rate = 0.05; K_m_rel = 250; K_m_Ca_cyt = 0.0005; K_m_Ca_ds = 0.01; ActFrac = 0.0101647; ProdFrac = 0.958446; Na_o = 140
Na_i = 5.66337; Ca_o = 2; K_o = 4; K_i = 138.796; Ca_i_intracellular_calcium_concentration (Ca_i) = 5.44e-05; Ca_ds_intracellular_calcium_concentration (Ca_ds) = 0.0018991; Ca_up = 0.762502; Ca_rel = 0.736809; Ca_Calmod = 0.0018544; Ca_Trop = 0.0012852; Calmod = 0.02; Trop = 0.05
alpha_Calmod = 100000; beta_Calmod = 50; alpha_Trop = 100000; beta_Trop = 200; radius = 12; length = 74; V_ds_ratio = 0.1; V_rel_ratio = 0.1; V_e_ratio = 0.4; V_up_ratio = 0.01; Kdecay = 10